Reaction: 4-hydroxybutanoyl-CoA hydro-lyase
KEGG reaction R05337

[Equation]
4-Hydroxybutyryl-CoA <=> Vinylacetyl-CoA + H2O

[Compounds]
* H2O (C00001, H2O)
* Vinylacetyl-CoA (C02331, C25H40N7O17P3S)
* 4-Hydroxybutyryl-CoA (C11062, C25H42N7O18P3S)

[Substrate-product pairs]
* Vinylacetyl-CoA / 4-Hydroxybutyryl-CoA (RC01909)
